Organism: Aspergillus fumigatus Af293
Core enzymes: HR-PKS, TC (Pyr4), PT (UbiA)

Genes, in cluster order
- pyr1 (AFUA_6G13920; XP_751267.1; 581 aa, -): CoA ligase Pyr1
- pyr2 (AFUA_6G13930; XP_751268.2; 2445 aa, -): polyketide synthase Pyr2
- pyr3 (AFUA_6G13940; XP_001481476.1; 518 aa, +): cytochrome P450 monooxygenase Pyr3
- pyr9 (AFUA_6G13945; XP_001481477.1; 502 aa, +): cytochrome P450 monooxygenase Pyr9. EC 1.14.-.-
- pyr4 (AFUA_6G13950; XP_751270.1; 241 aa, +): terpene cyclase Pyr4
- pyr5 (AFUA_6G13970; XP_751271.1; 465 aa, +): FAD-dependent monooxygenase Pyr5. EC 1.14.13.1
- pyr6 (AFUA_6G13980; XP_751272.2; 320 aa, +): UbiA-like prenyltransferase Pyr6. EC 2.5.1.-
- pyr7 (AFUA_6G13990; XP_751273.1; 510 aa, -): acetyltransferase Pyr7
- pyr8 (AFUA_6G14000; XP_751274.1; 429 aa, +): acetyltransferase Pyr8

References: PMID 20861902, doi:10.1038/nchem.764

The cluster makes pyripyropene A (FunBGCs FBGC00001).